MNXR143557: R05656

Reaction: 1-phenanthrol = (1S,2R)-1,2-epoxy-1,2-dihydrophenanthrene
Mass and charge balanced.

The same reaction in each source database:
- KEGG R05656: Phenanthrene-1,2-oxide <=> 1-Phenanthrol
- ModelSEED rxn03928 (R05656): Phenanthrene-1,2-oxide = 1-Phenanthrol
